Glycan: (Gal)2 (GlcNAc)2 (LFuc)2 (Neu5Ac)1
KEGG glycan G05319

[Properties]
Mass: 1332.2
Composition: (Gal)2 (GlcNAc)2 (LFuc)2 (Neu5Ac)1

[Cross-references]
CCSD
GlyTouCan: G89008DB
JCGGDB: JCGG-STR011575
